A biochemical reaction

Equation:
Gibberellin A9 + 2-Oxoglutarate + Oxygen <=> Gibberellin A51 + Succinate + CO2

Compounds:
  Oxygen (C00007, O2)
  CO2 (C00011, CO2)
  2-Oxoglutarate (C00026, C5H6O5)
  Succinate (C00042, C4H6O4)
  Gibberellin A9 (C11863, C19H24O4)
  Gibberellin A51 (C11865, C19H24O5)

Substrate-product pairs:
  Gibberellin A9 / Gibberellin A51 (RC00478)

Pathways:
  Diterpenoid biosynthesis (map00904)
  Biosynthesis of secondary metabolites (map01110)

This reaction is (gibberellin-1),2-oxoglutarate:oxygen oxidoreductase (2beta-hydroxylating).
KEGG reaction R06337

Enzymes:
  gibberellin 2beta-dioxygenase (EC 1.14.11.13)

Orthologs:
  gibberellin 2beta-dioxygenase (GA2ox, K04125): Arabidopsis GA2OX6, GA2OX2, GA2OX4, GA2OX7, ATGA2OX1, ATGA2OX3, AT3G47190, GA2OX8, AT5G58660

Comment:
  GA 2-oxidase(2-oxoglutarate dependent dioxygenase),GA2ox
